A KEGG ortholog group

Functional classification:
  KEGG Orthology (KO) > Not Included in Pathway or Brite > Unclassified: metabolism > Enzymes with EC numbers
  Enzymes > 2. Transferases > 2.3  Acyltransferases > 2.3.1  Transferring groups other than aminoacyl groups > 2.3.1.307  this ortholog

This ortholog is 6-diazo-5-oxo-L-norleucine Nalpha-acetyltranferase.
KEGG ortholog K25601
Symbol: azpI
EC: 2.3.1.307

References:
  Kawai S et al. Complete Biosynthetic Pathway of Alazopeptin, a Tripeptide Consisting of Two Molecules of 6-Diazo-5-oxo-l-norleucine and One Molecule of Alanine. Angew Chem Int Ed Engl 60:10319-10325 (2021) doi:10.1002/anie.202100462
